Organism: Herpetosiphon aurantiacus ATCC 23779
Source: RegPrecise 3
Regulator type: RNA regulatory element
Size: 1 genes in 1 operons
Method: comparative genomics reconstruction; positions are relative to the first gene's start codon

Regulated operons:
Operon proS
  Element: AGCAAACGTTGATGG... at -306 (score 84)
  proS (Haur_3563): Prolyl-tRNA synthetase (EC 6.1.1.15)

Regulon: T-box(Pro) regulon
Biological process: Amino acid metabolism
Effector: Pro-tRNA
Regulator family: RF00230
Regulog: T-box(Pro) - Chloroflexia
